Wnt–Ca2+signaling pathway in mammals
Wnt signaling in breast cancer: biological mechanisms, challenges and opportunities. Xiufang Xu, et al. Mol Cancer. 2020;19:165. PMC7686704, F3

Candidate Homo sapiens genes, from OCR of the figure and alias matching: RYK, INSR, STIM2, STIM1, CDC42, ATF2, NLK, CTNNB1
